PEX28 (SGD:S000001193)
GO-CAM causal activity model. Organism: Saccharomyces cerevisiae S288C.

Annotated activities:
- PEX28 has no recorded molecular function [no data found: GO_REF:0000015]
- PEX28 acts in peroxisome organization [direct assay: PMID 12707309]
Other statements:
- PEX28 (located in cytosol) [high throughput direct assay: PMID 26928762]
- PEX28 (located in peroxisomal membrane) [direct assay: PMID 12707309]